Text mining of the figure suggests these Homo sapiens genes: TRPA1, NMU, NPY, IL25, TSLP, IL33, TRPM8, MUC5AC

Caption: Divergent neuronal and epithelial signaling pathways mediated by TRPA1 and TRPM8 in cold-induced nasal responses. Cold stimulation activates transient receptor potential ankyrin 1 (TRPA1) and transient receptor potential melastatin 8 (TRPM8) expressed on trigeminal sensory neurons and nasal epithelial cells, triggering distinct downstream cascades. In the neuronal pathway, activation of the noxious cold sensor TRPA1 induces robust Ca2+ influx and release of neuropeptides, which drive amplification of neurogenic inflammation, vasodilation, and increased vascular permeability. In contrast, activation of the physiological cold sensor TRPM8 primarily promotes vasodilation and glandular secretion without strong pro-inflammatory effects. In the epithelial pathway, TRPA1 triggers Ca2+-dependent calcineurin signaling, leading to nuclear factor of activated T cells (NFAT) translocation and production of epithelial alarmins including thymic stromal lymphopoietin (TSLP), interleukin-25 (IL-25), and IL-33. These alarmins activate immune cells and amplify local inflammation. TRPM8-mediated Ca2+ signaling preferentially activates protein kinase C (PKC), mitogen-activated protein kinase (MAPK), and nuclear factor kappa B (NF-κB) pathways, driving the production of pro-inflammatory cytokines including IL-6, IL-8, and tumor necrosis factor-α (TNF-α), as well as mucin 5AC (MUC5AC)-dependent mucus hypersecretion. These divergent pathways underlie distinct clinical phenotypes of cold-induced nasal hyperreactivity. (Created in BioRender. Kang, T. (2026) https://BioRender.com/cm0020p, accessed on 26 April 2026)
Paper: TRPA1 and TRPM8 in Allergic Rhinitis and Chronic Rhinosinusitis: Emerging Role in Neuroimmune Inflammation. Tianhui Kang, et al. Biomedicines. 2026 May;14(5). PMC13203761, F2
Pathway figure: Divergent neuronal and epithelial signaling pathways mediated by TRPA1 and TRPM8 in cold-induced nasal responses
